(R)-salsolinol + S-adenosyl-L-methionine = N-methyl-(R)-salsolinol + S-adenosyl-L-homocysteine + H(+)
Rhea reaction RHEA:74863

Left side:
- (R)-salsolinol [(R)-salsolinol(1+)]: CHEBI:194082; formula C10H14NO2, charge 1; SMILES C[C@H]1[NH2+]CCc2cc(O)c(O)cc21
- S-adenosyl-L-methionine [S-adenosyl-L-methionine zwitterion]: CHEBI:59789; formula C15H23N6O5S, charge 1; SMILES C[S+](CC[C@H]([NH3+])C(=O)[O-])C[C@H]1O[C@@H](n2cnc3c(N)ncnc32)[C@H](O)[C@@H]1O
Right side:
- N-methyl-(R)-salsolinol [(R)-N-methylsalsolinol(1+)]: CHEBI:194083; formula C11H16NO2, charge 1; SMILES C[C@@H]1c2cc(O)c(O)cc2CC[NH+]1C
- S-adenosyl-L-homocysteine [S-adenosyl-L-homocysteine zwitterion]: CHEBI:57856; formula C14H20N6O5S, charge 0; SMILES Nc1ncnc2c1ncn2[C@@H]1O[C@H](CSCC[C@H]([NH3+])C(=O)[O-])[C@@H](O)[C@H]1O
- H(+) [hydron]: CHEBI:15378; formula H, charge 1; SMILES [H+]
Reaction SMILES (left to right): C[C@H]1[NH2+]CCC2=C1C=C(O)C(O)=C2.C[S+](CC[C@H]([NH3+])C(=O)[O-])C[C@H]1O[C@@H](N2C=NC3=C2N=CN=C3N)[C@H](O)[C@@H]1O>>C[C@@H]1C2=CC(O)=C(O)C=C2CC[NH+]1C.NC1=NC=NC2=C1N=CN2[C@@H]1O[C@H](CSCC[C@H]([NH3+])C(=O)[O-])[C@@H](O)[C@H]1O.[H+]
Status: approved, chemically balanced.

Literature: PMID:9389601
